A KEGG ortholog group

Reactions catalysed
  Dimethylallyl diphosphate + L-Tryptophan <=> Diphosphate + 4-(3-Methylbut-2-enyl)-L-tryptophan (R01657)

Pathways
  Indole alkaloid biosynthesis (map00901)
  Metabolic pathways (map01100)
  Biosynthesis of secondary metabolites (map01110)

Modules
  Chanoclavine aldehyde biosynthesis, tryptophan => chanoclavine-I aldehyde (M00963)

Functional classification
  KEGG Orthology (KO) > Brite Hierarchies > Protein families: metabolism > Prenyltransferases
  Enzymes > 2. Transferases > 2.5  Transferring alkyl or aryl groups, other than methyl groups > 2.5.1  Transferring alkyl or aryl groups, other than methyl groups (only sub-subclass identified to date) > 2.5.1.34  4-dimethylallyltryptophan synthase
  Prenyltransferases > Compound prenylation > Indole prenyltransferase

This ortholog is tryptophan 4-dimethylallyltransferase.
KEGG ortholog K14130
Symbol: FGAPT2
EC: 2.5.1.34

Cross-references
  GO: 0050364

References
  Metzger U et al. The structure of dimethylallyl tryptophan synthase reveals a common architecture of aromatic prenyltransferases in fungi and bacteria. Proc Natl Acad Sci U S A 106:14309-14 (2009) doi:10.1073/pnas.0904897106
